Flunitrazepam
Danio rerio, Comparative Toxicogenomics Database, MeSH D005445

Flunitrazepam binds to protein:
- gabra1 (PMID 17496723)
